Biotin biosynthesis in Brucella canis (strain ATCC 23365 / NCTC 10854 / RM-666)

Class: Cofactor biosynthesis

Sub-pathway: biotin from 7,8-diaminononanoate
Step 1 of 2: ATP-dependent dethiobiotin synthetase BioD, gene bioD (BCAN_B0492), UniProt A9MBD4, EC 6.3.3.3
  (7R,8S)-7,8-diammoniononanoate + CO2 + ATP = (4R,5S)-dethiobiotin + ADP + phosphate + 3 H(+) [RHEA:15805]
  Cofactors: Mg(2+)
  Location: Cytoplasm
  Function: Catalyzes a mechanistically unusual reaction, the ATP-dependent insertion of CO2 between the N7 and N8 nitrogen atoms of 7,8-diaminopelargonic acid (DAPA, also called 7,8-diammoniononanoate) to form a ureido ring.
  Evidence for the pathway: by sequence model
Step 2 of 2: Biotin synthase, gene bioB (BCAN_B0494), UniProt A9MBD6, EC 2.8.1.6
  (4R,5S)-dethiobiotin + (sulfur carrier)-SH + 2 reduced [2Fe-2S]-[ferredoxin] + 2 S-adenosyl-L-methionine = (sulfur carrier)-H + biotin + 2 5'-deoxyadenosine + 2 L-methionine + 2 oxidized [2Fe-2S]-[ferredoxin] [RHEA:22060]
  Cofactors: [4Fe-4S] cluster, [2Fe-2S] cluster
  Evidence for the pathway: by sequence model
